# testis associated actin remodelling kinase 2
Class: enzyme
Family: TESK subfamily
Genes: human TESK2; mouse Tesk2; rat Tesk2

Ligands:
compound 30 [PMID: 22902653] (inhibitor, inhibition; pIC50 6.4; human; PMID 22902653)
compound 31 [PMID: 22902653] (inhibitor, inhibition; pIC50 6.6; human; PMID 22902653)
compound 35 [PMID: 22902653] (inhibitor, inhibition; pIC50 4.5; human; PMID 22902653)